A KEGG ortholog group

Pathways:
* Ribosome (map03010)

Diseases:
* Combined oxidative phosphorylation deficiency (H00891)

Functional classification:
* KEGG Orthology (KO) > Brite Hierarchies > Protein families: genetic information processing > Ribosome
* Ribosome > Ribosomal proteins > Mitochondria/ Chloroplast > Large subunit
* Ribosomal proteins [br01610.html] > Ribosomal proteins in prokaryotes and eukaryotes

The ortholog described above: large subunit ribosomal protein L39
KEGG ortholog K17420
Symbol: MRPL39

Genes in model organisms:
* Homo sapiens (human): MRPL39
* Mus musculus (house mouse): Mrpl39
* Drosophila melanogaster (fruit fly): mRpL39
* Rattus norvegicus (rat): Mrpl39
* Danio rerio (zebrafish): mrpl39

Cross-references:
* GO: 0005762

References:
* Kenmochi N et al. The human mitochondrial ribosomal protein genes: mapping of 54 genes to the chromosomes and implications for human disorders. Genomics 77:65-70 (2001) PMID:11543634
